# L-lactate dehydrogenase complex protein LldF
KEGG ortholog K18929
Symbol: lldF

Functional classification
- KEGG Orthology (KO) > Not Included in Pathway or Brite > Unclassified: metabolism > Carbohydrate metabolism

Genes in model organisms
- Escherichia coli K-12 MG1655: ykgF
- Bacillus subtilis subsp. subtilis 168: yvfW

Cross-references
- COG: COG1139

References
- Pinchuk GE et al. Genomic reconstruction of Shewanella oneidensis MR-1 metabolism reveals a previously uncharacterized machinery for lactate utilization. Proc Natl Acad Sci U S A 106:2874-9 (2009) doi:10.1073/pnas.0806798106
